PDR1 regulon
Candida glabrata CBS138, YEASTRACT+

Systematic name: CAGL0A00451g
Targets: 866 genes: 27 with DNA binding evidence, 859 with expression evidence, 20 with both
Sign: positive means that the factor raises the gene's expression

EMSA (direct evidence; PMID 21131438). Strain CBS138. Condition: Fluconazole. Genes bound (1):
CDR1

DNA footprinting (direct evidence; PMID 21131438). Strain CBS138. Condition: Spermine. Genes bound (1):
PDR1

lacZ - wt vs mutant promoter sequence (direct evidence; PMID 23629708). Strain CBS138. Condition: Clotrimazole. Genes positively regulated (1):
QDR2

lacZ - wt vs mutant promoter sequence (direct evidence; PMID 23629708). Strain CBS138. Condition: Control. Genes positively regulated (1):
QDR2

ChIP (direct evidence; PMID 25199772). Strain CBS138. Condition: Control. Genes bound (25):
ATF2, CAGL0A01650g, CAGL0B02101g, CAGL0C02937g, CAGL0E05588g, IPT1, CAGL0I02574g, CAGL0I07249g, CAGL0J05852g, OSH2, LAF1, CAGL0K05819g, CAGL0K09702g, CDR1, MEC3, NCE103, PDH1, PDR16, PUP1, QDR2, RSB1, RTA1, SNQ2, YBT1, YOR1

RT-PCR - wt vs mutant promoter sequence (direct evidence; PMID 27303714). Strain CBS138. Condition: SD medium. Genes positively regulated (1):
EPA1

lacZ - wt vs mutant promoter sequence (direct evidence; PMID 29363861). Strain ATCC2001. Condition: Minimal medium growth at 37.C (control). Genes positively regulated (1):
CDR1

ChIP (direct evidence; PMID 29648590). Strain TYR. Condition: YPD 30.C. Genes bound (3):
CDR1, PDR1, PUP1

RT-PCR - wt vs mutant promoter sequence (direct evidence; PMID 29648590). Strain TYR. Condition: YPD 30.C. Genes positively regulated (3):
CDR1, PDR1, PUP1

ChIP (direct evidence; PMID 32563123). Strain Wild5/6. Condition: YPD 30.C. Genes bound (5):
CDR1, EPA1, PDR1, PUP1, SNQ2

Northern blot - wt vs TF mutant (indirect evidence; PMID 16569856). Strain CBS138. Condition: Cycloheximide. Genes positively regulated (1):
CDR1

Northern blot - wt vs TF mutant (indirect evidence; PMID 16569856). Strain CBS138. Condition: Fluconazole. Genes positively regulated (1):
CDR1

Northern blot - wt vs TF mutant (indirect evidence; PMID 16569856). Strain CBS138. Condition: Itraconazole. Genes positively regulated (1):
CDR1

Northern blot - wt vs TF mutant (indirect evidence; PMID 16569856). Strain CBS138. Condition: Oligomycin. Genes positively regulated (1):
CDR1

Northern blot - wt vs TF mutant (indirect evidence; PMID 16569856). Strain CBS138. Condition: Voriconazole. Genes positively regulated (1):
CDR1

Microarray analysis - wt vs TF mutant (indirect evidence; PMID 16803598). Strain CBS138. Condition: Fluconazole. Genes negatively regulated (29):
AMT1, BMT2, CAGL0A04543g, CAGL0B01969g, CAGL0B02343g, CAGL0B02981g, SDH2, CAGL0E01353g, SLG1, CAGL0F06897g, CAGL0G05269g, CAGL0G06468g, CAGL0G09273g, PCK1, CAGL0J00363g, CAGL0J00891g, CAGL0K09460g, CAGL0L06864g, CAGL0L07678g, CAGL0L08338g, PDR12, CAGL0M12925g, CTA1, ECM4, FLR1,
MT-II, NOP8, NUD1, YPS5

Northern blot - wt vs TF mutant (indirect evidence; PMID 16803598). Strain CBS138. Condition: Fluconazole. Genes positively regulated (2):
CDR1, PDH1

Northern blot - wt vs TF mutant (indirect evidence; PMID 16803598). Strain CBS138. Condition: Control. Genes positively regulated (2):
CDR1, PDH1

RT-PCR - wt vs TF mutant (indirect evidence; PMID 18385733). Strain CBS138. Condition: Ketaconazole. Genes positively regulated (1):
PDH1

RT-PCR - wt vs TF mutant (indirect evidence; PMID 19148266). Strain CBS138. Condition: Control. Genes positively regulated (3):
CDR1, PDH1, SNQ2

Western blot - wt vs TF mutant (indirect evidence; PMID 19148266). Strain CBS138. Condition: Control. Genes positively regulated (2):
CDR1, PDH1

Microarray analysis - wt vs TF mutant (indirect evidence; PMID 20547810). Strain CBS138. Condition: Fluconazole. Genes positively regulated (21):
ATF2, CAGL0G01122g, CAGL0G05269g, CAGL0H05137g, CAGL0K09702g, CAGL0M04675g, CAGL0M08426g, CAGL0M14091g, CDR1, ERG4, HFD1, MEC3, PDH1, PDR1, PUP1, RPN4, RSB1, RTA1, SNQ2, YBT1, YOR1

Microarray analysis - wt vs TF mutant (indirect evidence; PMID 20547810). Strain CBS138. Condition: Fluconazole. Genes negatively regulated (9):
CAGL0F07777g, CAGL0H02101g, YCP4, CAGL0K04301g, TPO4, CAGL0M12925g, GIN3, SSA3, YPS9

Luciferase - wt vs TF mutant (indirect evidence; PMID 21131438). Strain CBS138. Condition: Fluconazole. Genes positively regulated (2):
CDR1, PDH1

Microarray WT vs TF mutant (indirect evidence; PMID 21408004). Strain CBS138. Condition: Control. Genes negatively regulated (13):
CAGL0A00473g, CAGL0D06512g, CAGL0G02387g, CAGL0G06798g, CAGL0G07733g, CIN5, CAGL0I09196g, CAGL0I09988g, CAGL0J00759g, CAGL0J07700g, CAGL0M08844g, MET13, SWI4

RT-PCR - wt vs TF mutant (indirect evidence; PMID 21408004). Strain CBS138. Condition: Control. Genes negatively regulated (5):
CAGL0A00473g, CAGL0F01111g, CAGL0I09724g, FPS2, RTA1

RT-PCR - wt vs TF mutant (indirect evidence; PMID 21408004). Strain CBS138. Condition: Control. Genes positively regulated (4):
CAGL0D02662g, CDR1, PDR1, PUP1

RT-PCR - wt vs TF mutant (indirect evidence; PMID 21408004). Strain CBS138. Condition: Fluconazole. Genes positively regulated (2):
CAGL0L04312g, CDR1

RT-PCR - wt vs TF mutant (indirect evidence; PMID 23629708). Strain CBS138. Condition: Clotrimazole. Genes positively regulated (1):
QDR2

RT-PCR - wt vs TF mutant (indirect evidence; PMID 23629708). Strain CBS138. Condition: Quinidine. Genes positively regulated (1):
QDR2

RT-PCR - wt vs TF mutant (indirect evidence; PMID 23979762). Strain CBS138. Condition: 5-Flucytosine. Genes positively regulated (1):
CDR1

RT-PCR - wt vs TF mutant (indirect evidence; PMID 23979762). Strain CBS138. Condition: Control. Genes positively regulated (1):
CDR1

RT-PCR - wt vs TF mutant (indirect evidence; PMID 24576949). Strain CBS138. Condition: Spermine. Genes positively regulated (1):
TPO3

RT-PCR - wt vs TF mutant (indirect evidence; PMID 24576949). Strain CBS138. Condition: Control. Genes positively regulated (1):
TPO3

Proteomics - wt vs TF mutant (indirect evidence; PMID 26512119). Strain CBS138. Condition: Clotrimazole. Genes negatively regulated (2):
CAGL0F04565g, CAGL0L12870g

Proteomics - wt vs TF mutant (indirect evidence; PMID 26512119). Strain CBS138. Condition: Clotrimazole. Genes positively regulated (6):
CAGL0G01078g, CAGL0L12936g, CDR1, GAS1, HFD1, SNQ2

 (indirect evidence; PMID 26512119). Strain CBS138. Condition: Clotrimazole. Genes negatively regulated (1):
RIP1

RT-PCR – WT vs TF mutant (indirect evidence; PMID 27303714). Strain CBS138. Condition: SD medium. Genes positively regulated (1):
EPA1

RT-PCR - wt vs TF mutant (indirect evidence; PMID 27303714). Strain CBS138. Condition: Control. Genes positively regulated (3):
EPA1, EPA12, EPA7

RT-PCR - wt vs TF mutant (indirect evidence; PMID 27303714). Strain CBS138. Condition: SD medium. Genes negatively regulated (1):
EPA1

RT-PCR - wt vs TF mutant (indirect evidence; PMID 27303714). Strain CBS138. Condition: YPD. Genes positively regulated (3):
EPA1, EPA12, EPA7

iTRAQ-MS - wt vs TF mutant (indirect evidence; PMID 28066366). Strain CBS138. Condition: BM medium growth + 4microg/mL5-flucytosine. Genes negatively regulated (9):
CAGL0A03278g, MDM10, CAGL0F04213g, CAGL0G06138g, CAGL0L06886g, CAGL0M09713g, CAGL0M12881g, PGK1, URA3

iTRAQ-MS - wt vs TF mutant (indirect evidence; PMID 28066366). Strain CBS138. Condition: BM medium growth + 4microg/mL5-flucytosine. Genes positively regulated (8):
CAGL0I00792g, CAGL0K01859g, CAGL0K07414g, CAGL0L03828g, CAGL0L03846g, CDR1, QDR2, RIP1

RT-PCR - wt vs TF overexpression (indirect evidence; PMID 29363861). Strain ATCC2001. Condition: Minimal medium growth at 30.C (control). Genes positively regulated (1):
CDR1

Western blot - wt vs TF mutant (indirect evidence; PMID 29363861). Strain ATCC2001. Condition: Minimal medium growth at 37.C (control). Genes positively regulated (1):
PDR1

Western blot - wt vs mutant promoter sequence (indirect evidence; PMID 29363861). Strain ATCC2001. Condition: YPD growth, 37.C. Genes positively regulated (1):
PDR1

Western blot - wt vs mutant promoter sequence (indirect evidence; PMID 29363861). Strain ATCC2001. Condition: YPD + 20 microg/mL fluconazole for 90 minutes. Genes positively regulated (1):
PDR1

RT-PCR - wt vs TF mutant (indirect evidence; PMID 29464833). Strain CG1. Condition: YPD growth, 37.C. Genes positively regulated (4):
CDR1, PDH1, PUP1, SNQ2

RT-PCR - wt vs TF mutant (indirect evidence; PMID 29507891). Strain SM1. Condition: YPD 30.C. Genes positively regulated (1):
CDR1

RT-PCR - wt vs TF mutant (indirect evidence; PMID 29648590). Strain TYR/TYS. Condition: YPD 30.C. Genes positively regulated (3):
CDR1, PDR1, PUP1

RT-PCR - wt vs TF mutant (indirect evidence; PMID 31843579). Strain KUE100. Condition: Antioxidant exposure (YPD + SkQ1). Genes positively regulated (1):
CDR1

RT-PCR - wt vs TF mutant (indirect evidence; PMID 31843579). Strain KUE100. Condition: Antioxidant exposure (YPD + C12TPP). Genes positively regulated (3):
CDR1, FLR1, PDH1

RT-PCR - wt vs TF mutant (indirect evidence; PMID 32563123). Strain Wild5/6. Condition: YPD 30.C. Genes positively regulated (3):
CDR1, PDR1, PUP1

RT-PCR - wt vs TF mutant (indirect evidence; PMID 32563123). Strain Wild1/3/5. Condition: YPD 30.C. Genes positively regulated (2):
EPA1, EPA12

RT-PCR - wt vs TF mutant (indirect evidence; PMID 32563123). Strain Wild5. Condition: YPD 30.C. Genes positively regulated (1):
SNQ2

RT-PCR - wt vs TF mutant (indirect evidence; PMID 32841236). Strain ATCC2001. Condition: Minimal medium growth at 30.C (control). Genes positively regulated (4):
CDR1, PDH1, SNQ2, YBT1

Western blot - wt vs TF mutant (indirect evidence; PMID 32841236). Strain ATCC2001. Condition: Minimal medium growth at 30.C (control). Genes positively regulated (2):
CDR1, PDR1

Microarray analysis - wt vs TF mutant (indirect evidence; PMID 16803598). Strain CBS138. Condition: Fluconazole. Genes positively regulated (76):
ATF2, CAGL0A01650g, OCH1, CAGL0A02816g, CAGL0B01078g, CAGL0B03355g, CAGL0C02981g, CAGL0D00946g, CAGL0D06512g, CAGL0E00803g, CAGL0E04554g, CAGL0E04576g, CAGL0F04917g, CAGL0F05467g, CAGL0F07117g, CAGL0G01122g, CAGL0G03861g, CAGL0G07689g, CAGL0G09603g, CAGL0H02387g, CAGL0H05181g, CAGL0H06809g, CAGL0H08866g, CAGL0I01980g, CAGL0I02464g,
SUT1, CAGL0I04422g, CAGL0I07249g, CAGL0I10604g, CAGL0J07502g, CAGL0K02563g, LAF1, CAGL0K04301g, CAGL0K05995g, CAGL0K08866g, CAGL0K09702g, CAGL0K10934g, CAGL0K11616g, CAGL0K12958g, CAGL0L01485g, CAGL0L02211g, CAGL0L03135g, CAGL0L03223g, CAGL0L10186g, CAGL0L10318g, CAGL0L10604g, CAGL0L10736g, CAGL0M01870g, CAGL0M04631g, CAGL0M05005g,
CAGL0M07766g, CAGL0M08426g, CAGL0M09713g, LAC1, CAGL0M12749g, CAGL0M14047g, CAGL0M14091g, CDR1, HFD1, HSP12, HSP31, MEC3, MET8, NCE103, PDH1, PDR1, PUP1, PYC1, QDR2, RPN4, RSB1, RTA1, STR3, UFD1, YBT1,
YOR1

Microarray analysis - wt vs TF mutant (indirect evidence; PMID 21193550). Strain CBS138. Condition: Control. Genes positively regulated (40):
ATF2, CAGL0E06600g, CAGL0G01122g, CAGL0G02717g, CAGL0G07667g, CAGL0H08844g, CAGL0I05874g, CAGL0J02970g, CAGL0J09900g, CAGL0K09702g, CAGL0K10164g, CAGL0K12100g, CAGL0L01441g, CAGL0M07942g, CAGL0M08426g, CAGL0M09713g, LAC1, CAGL0M14047g, CDR1, EPA1, ERG11, ERG3, ERG4, ERG6, GAS5,
HFD1, HSP12, MET15, PDH1, PDR1, PLB1, PUP1, PWP6, QDR2, RPN4, RTA1, SNQ2, SUN4, YBT1, YOR1

Microarray analysis - wt vs TF mutant (indirect evidence; PMID 21408004). Strain CBS138. Condition: Fluconazole. Genes negatively regulated (98):
ACO2, ALD5, ARG1, ARG8, AWP1, CAGL0A00781g, CAGL0A01716g, CAGL0A03740g, CAGL0A04103g, CAGL0B02431g, CAGL0B02860g, CAGL0C01243g, CAGL0C01595g, CAGL0C02519g, CAGL0C03740g, CAGL0C04191g, CAGL0C05027g, CAGL0D00506g, CAGL0D01716g, CAGL0D01958g, CAGL0D02662g, CAGL0D04026g, CAGL0D05192g, CAGL0E01705g, CAGL0E03850g,
CAGL0E04554g, CAGL0E05654g, CAGL0F04565g, CAGL0F04697g, SDH4, CAGL0F06325g, CAGL0F07007g, CAGL0F08085g, CAGL0F08261g, CAGL0G01166g, CAGL0G01738g, CAGL0G02057g, CAGL0G02849g, CAGL0G03531g, CAGL0G03861g, CAGL0G06402g, CAGL0G06732g, CAGL0G09064g, CAGL0G09603g, CAGL0H02101g, CAGL0H02519g, CAGL0H04873g, FBP1, CAGL0H05137g, CAGL0H06787g,
CAGL0H10076g, CAGL0I00286g, CAGL0I00418g, CAGL0I03520g, SUT1, CAGL0I05610g, CAGL0I07491g, CAGL0I08547g, CAGL0J02904g, CAGL0J04884g, CAGL0J05830g, CAGL0J06050g, CAGL0J06402g, CAGL0J07084g, CAGL0J09790g, CAGL0J10802g, CAGL0K00583g, CAGL0K01969g, CAGL0K02145g, CAGL0K03091g, CAGL0K03421g, CAGL0K04301g, CAGL0K04719g, CAGL0K07205g, CAGL0K07458g,
CAGL0L02167g, CAGL0L04598g, CAGL0L07480g, CAGL0L09251g, TPO4, CAGL0L12276g, CAGL0M03377g, CAGL0M12969g, CTA1, CYC1, GIN3, HIS1, HIS3, HSP31, LYS21, LYS9, MDH1, MYO3, PEX21B, PRO1, RIP1, RSB1, TPO3

Microarray analysis - wt vs TF mutant (indirect evidence; PMID 21408004). Strain CBS138. Condition: Control. Genes positively regulated (329):
ACO2, ADH1, AHP1, ALD5, ATF2, AUT4, CAGL0A00363g, CAGL0A00473g, CAGL0A00781g, CAGL0A01089g, CAGL0A01562g, CAGL0A01650g, CAGL0A01716g, PEP1, CAGL0A03278g, CAGL0A03883g, CAGL0A04103g, CAGL0B00946g, CAGL0B01078g, CAGL0B01100g, CAGL0B01595g, CAGL0B01771g, CAGL0B02189g, CAGL0B02431g, CAGL0B03817g,
CAGL0B04169g, CAGL0B04323g, CAGL0B04939g, CAGL0C01573g, CAGL0C01771g, CAGL0C01793g, CAGL0C02519g, CAGL0C02739g, CAGL0C03113g, SDH2, CAGL0C03850g, CAGL0C04367g, CAGL0C05269g, CAGL0D00198g, CAGL0D00506g, CAGL0D00528g, CAGL0D00594g, CAGL0D00704g, CAGL0D00990g, CAGL0D01056g, CYC8, CAGL0D01716g, CAGL0D01892g, SNF7, CAGL0D01958g,
CAGL0D01980g, CAGL0D02134g, CAGL0D03806g, CAGL0D03938g, CAGL0D03982g, CAGL0D04026g, CAGL0D05192g, CAGL0D06512g, CAGL0D06600g, CAGL0E01991g, CAGL0E02013g, CAGL0E03201g, CAGL0E03850g, CAGL0E04356g, RPL9A, CAGL0E05148g, CAGL0E05764g, CAGL0E05984g, CAGL0E06226g, CAGL0E06380g, CAGL0E06424g, CAGL0E06512g, CAGL0F00715g, CAGL0F00869g, CAGL0F01199g,
CAGL0F01529g, CAGL0F04191g, CAGL0F04411g, CAGL0F04565g, CAGL0F04697g, CAGL0F04719g, CAGL0F04851g, CAGL0F04895g, SDH4, CAGL0F06325g, CAGL0F06853g, CAGL0F06875g, CAGL0F07007g, CAGL0F07513g, CAGL0F08481g, CAGL0G01078g, CAGL0G01122g, CAGL0G01166g, CAGL0G02387g, CAGL0G02475g, CAGL0G02651g, CAGL0G03091g, CAGL0G03773g, CAGL0G04521g, CAGL0G05093g,
CAGL0G05269g, CAGL0G05357g, CAGL0G05544g, CAGL0G05610g, CAGL0G05830g, CAGL0G05940g, CAGL0G05962g, CAGL0G06006g, CAGL0G06402g, CAGL0G06490g, CAGL0G06798g, CAGL0G07315g, CAGL0G07425g, CAGL0G07623g, CAGL0G07733g, CAGL0G08063g, CAGL0G08173g, CAGL0G09020g, CAGL0G09603g, CAGL0G09691g, CAGL0H01089g, CAGL0H01947g, CAGL0H02035g, CAGL0H02101g, CAGL0H02491g,
CAGL0H02585g, CAGL0H02695g, CAGL0H03333g, CAGL0H03685g, YCP4, CAGL0H04037g, CAGL0H04125g, CAGL0H05137g, CAGL0H05159g, CAGL0H05203g, CAGL0H05225g, CAGL0H06699g, CIN5, CAGL0H08844g, HHT3, CAGL0H10120g, CAGL0I00418g, CAGL0I00660g, CAGL0I01276g, CAGL0I01980g, CAGL0I02530g, CAGL0I02728g, CAGL0I03520g, SUT1, CAGL0I04444g,
CAGL0I04620g, CAGL0I04884g, CAGL0I06534g, CAGL0I07051g, CAGL0I07491g, CAGL0I07865g, CAGL0I07953g, CAGL0I08547g, CAGL0I08767g, CAGL0I09009g, CAGL0I09196g, CAGL0I09856g, CAGL0I09988g, CAGL0I10626g, CAGL0J00693g, CAGL0J00759g, CAGL0J00803g, SDH1, CAGL0J00957g, CAGL0J01331g, CAGL0J01507g, CAGL0J01699g, CAGL0J02002g, CAGL0J02904g, CAGL0J03674g,
CAGL0J04004g, CAGL0J04554g, CAGL0J05104g, CAGL0J05434g, CAGL0J06050g, CAGL0J06248g, CAGL0J06380g, CAGL0J06820g, CAGL0J07018g, CAGL0J07172g, CAGL0J07700g, CAGL0J08272g, CAGL0J08613g, CAGL0J08800g, CAGL0J09086g, CAGL0J09262g, CAGL0J09614g, CAGL0J09790g, CAGL0J10802g, CAGL0J11308g, CAGL0J11550g, CAGL0K00583g, CAGL0K01969g, CAGL0K02123g, CAGL0K02145g,
CAGL0K03091g, CAGL0K03421g, CAGL0K03575g, CAGL0K04235g, CAGL0K04587g, CAGL0K04719g, ATH1, CAGL0K05731g, CAGL0K05813g, CAGL0K06237g, CAGL0K07458g, CAGL0K07788g, CAGL0K08844g, CAGL0K08866g, CAGL0K09218g, CAGL0K10164g, CAGL0K10978g, CAGL0K12958g, CAGL0L00957g, CAGL0L01485g, CAGL0L02607g, CAGL0L02717g, CAGL0L02871g, GAP1, CAGL0L03938g,
CAGL0L04378g, CAGL0L05148g, CAGL0L05258g, CAGL0L05412g, ATG1, TPN1, CAGL0L06886g, CAGL0L06930g, CAGL0L07700g, ADP1, CAGL0L08110g, CAGL0L08822g, CAGL0L08888g, CAGL0L09229g, CAGL0L09251g, CAGL0L09933g, CAGL0L10582g, RPH1, CAGL0L12254g, CAGL0L12276g, CAGL0M00550g, CAGL0M00616g, CAGL0M00990g, CAGL0M01562g, CAGL0M01694g,
CAGL0M02497g, CAGL0M02849g, CAGL0M02981g, CAGL0M03245g, CAGL0M03377g, CAGL0M03861g, CAGL0M04675g, CAGL0M04763g, CAGL0M04873g, CAGL0M05665g, CAGL0M05907g, CAGL0M05951g, CAGL0M05995g, CAGL0M06523g, CAGL0M06633g, HHT2, CAGL0M07942g, CAGL0M07986g, CAGL0M08008g, CAGL0M08228g, CAGL0M08426g, CAGL0M08844g, CAGL0M09229g, CAGL0M09713g, NTH1,
CAGL0M11000g, CAGL0M12188g, CAGL0M12408g, CAGL0M12474g, CAGL0M12969g, CAGL0M13101g, CAGL0M13255g, CAGL0M13497g, CAGL0M13651g, CAGL0M13937g, CAGL0M14025g, CDR1, CTA1, CYC1, CYT1, DLD1, DUR31, ENO1, GIN3, GLK1, GPD2, HHT1, HIS4, HSP12, HSP31,
IDP1, ILV5, LEU2, LYS12, LYS21, LYS7, MDH1, MET13, MET6, MRP10, MTD1, PDH1, PDR1, PDX3, PHO84, PSA1, PUP1, RIP1, RPL16A, RSB1, STR3, SWI4, TDH3, TEF3, TPO3,
TPS2, TRP2, YOR1, YPS9

Microarray analysis - wt vs TF mutant (indirect evidence; PMID 21408004). Strain CBS138. Condition: Fluconazole. Genes positively regulated (146):
ADH6, AWP12, AWP13, CAGL0A00473g, CAGL0A00803g, CAGL0A02046g, CAGL0A02596g, HOS2, CAGL0A04235g, CAGL0A04279g, CAGL0A04587g, CAGL0B00286g, CAGL0B00814g, CAGL0B01727g, CAGL0B04675g, CAGL0C01617g, CAGL0C02365g, CAGL0C03916g, CAGL0C05489g, BRE1, CAGL0D00924g, CAGL0D00946g, CAGL0D02354g, CAGL0D03256g, CAGL0D06490g,
CAGL0D06512g, INO80, CAGL0E05588g, CAGL0E06292g, CAGL0E06534g, CAGL0F01133g, CAGL0F01155g, CAGL0F01815g, CAGL0F01881g, CAGL0F02079g, CAGL0F02101g, CAGL0F03641g, CAGL0F03971g, CAGL0G01474g, CAGL0G02387g, CAGL0G04763g, CAGL0G04785g, CAGL0G05808g, CAGL0G06798g, CAGL0G06974g, CAGL0G07733g, CAGL0G07997g, CAGL0G08646g, CAGL0H01463g, CAGL0H02255g,
CAGL0H02475g, CAGL0H03025g, CAGL0H03091g, CAGL0H03729g, CAGL0H07139g, CAGL0H07337g, CAGL0H07667g, CIN5, CAGL0H08602g, CAGL0H08690g, CAGL0H10428g, CAGL0I00484g, CAGL0I00770g, CAGL0I01496g, CAGL0I02112g, CAGL0I03212g, CAGL0I04048g, CAGL0I05934g, CAGL0I07029g, CAGL0I08151g, CAGL0I09152g, CAGL0I09196g, CAGL0I09966g, CAGL0I09988g, CAGL0I10054g,
CAGL0I10670g, CAGL0I10813g, CAGL0I10901g, CAGL0J00759g, CAGL0J01463g, CAGL0J03872g, CAGL0J04862g, CAGL0J05654g, CAGL0J06556g, CAGL0J07700g, CAGL0J08316g, CAGL0J08888g, CAGL0J09878g, CAGL0J10494g, CAGL0J10758g, CAGL0J11814g, CAGL0J11836g, STE6, CAGL0K00913g, CAGL0K00935g, CAGL0K02167g, CAGL0K02629g, CAGL0K04675g, CAGL0K05665g, CAGL0K09680g,
CAGL0K10714g, CAGL0K11319g, CAGL0L01397g, CAGL0L02101g, CAGL0L02321g, CAGL0L02981g, CAGL0L06072g, CAGL0L08294g, CAGL0L09361g, CAGL0L09889g, CAGL0L10252g, CAGL0L12188g, CAGL0L12210g, CAGL0L12562g, CAGL0M01166g, CAGL0M02079g, CAGL0M02629g, CAGL0M03707g, CAGL0M05753g, SOL2, CAGL0M07832g, CAGL0M08844g, CAGL0M09669g, CAGL0M09911g, CAGL0M11352g,
CAGL0M12683g, CAGL0M12815g, CDC21, CHS3, DUR1,2, EPA1, FMNAT, GIT1, HSP10, MEC3, MET13, MET15, MTQ2, MUP1, OAZ1, PAN1, PEX19, SWI4, UPC2A, YAP3, YEY2

Microarray analysis - wt vs TF mutant (indirect evidence; PMID 21408004). Strain CBS138. Condition: Control. Genes negatively regulated (418):
ADH6, ARG1, ARG8, ARO10, AUS1, AWP1, AWP12, AWP13, BMT2, BMT6, CAGL0A00803g, CAGL0A01221g, CAGL0A02046g, CAGL0A02145g, CAGL0A02596g, CAGL0A02772g, HOS2, CAGL0A03674g, CAGL0A03740g, HMX1, CAGL0A04235g, CAGL0A04279g, CAGL0A04587g, CAGL0B00286g, CAGL0B00638g,
CAGL0B00814g, CAGL0B00836g, STE50, CAGL0B01727g, CAGL0B02233g, CAGL0B02343g, CAGL0B02860g, HAP1A, CAGL0B03949g, CAGL0B04675g, CAGL0B04895g, CAGL0C00253g, CAGL0C01243g, CAGL0C01397g, CAGL0C01595g, CAGL0C01617g, CAGL0C02365g, CAGL0C03740g, CAGL0C03916g, CAGL0C03982g, CAGL0C04004g, CAGL0C04191g, NTH2, CAGL0C04543g, CAGL0C04587g,
CAGL0C04917g, CAGL0C05027g, CAGL0C05445g, CAGL0C05489g, CAGL0C05533g, CAGL0C05555g, BRE1, CAGL0D00924g, CAGL0D00946g, CAGL0D02150g, CAGL0D02354g, CAGL0D02662g, CAGL0D02816g, CAGL0D03256g, CAGL0D04752g, ROX1, CAGL0D05566g, CAGL0D06468g, CAGL0D06490g, CAGL0D06710g, CAGL0E00803g, CAGL0E01507g, CAGL0E01529g, CAGL0E01705g, CAGL0E01903g,
CAGL0E02035g, CAGL0E02651g, ISA1, CAGL0E03762g, CAGL0E04004g, CAGL0E04158g, CAGL0E04554g, CAGL0E04774g, CAGL0E04906g, INO80, CAGL0E05236g, CAGL0E05258g, CAGL0E05456g, CAGL0E05588g, CAGL0E05610g, CAGL0E05632g, CAGL0E05654g, CAGL0E05786g, CAGL0E06292g, CAGL0E06534g, CAGL0E06600g, CAGL0F01111g, CAGL0F01133g, CAGL0F01155g, CAGL0F01177g,
CAGL0F01815g, CAGL0F01881g, CAGL0F02079g, CAGL0F02101g, CAGL0F02585g, CAGL0F02805g, CAGL0F03025g, CAGL0F03311g, CAGL0F03641g, CAGL0F03729g, CAGL0F03971g, CAGL0F04455g, CAGL0F04631g, CAGL0F04807g, CAGL0F06369g, CAGL0F06589g, CAGL0F07117g, CAGL0F07557g, CAGL0F07777g, CAGL0F08085g, CAGL0F08261g, CAGL0F08745g, CAGL0G01474g, CAGL0G01738g, CAGL0G02057g,
CAGL0G02563g, CAGL0G02849g, CAGL0G03047g, CAGL0G03531g, CAGL0G03861g, CAGL0G03905g, CAGL0G04279g, CAGL0G04587g, CAGL0G04763g, CAGL0G04785g, CAGL0G05632g, CAGL0G05808g, CAGL0G06358g, CAGL0G06732g, CAGL0G06974g, CAGL0G07018g, CAGL0G07997g, CAGL0G08646g, AFT2, CAGL0G09064g, CAGL0G09757g, CAGL0H00110g, CAGL0H00704g, CAGL0H00759g, CAGL0H01419g,
CAGL0H01463g, CAGL0H01661g, CAGL0H02255g, CAGL0H02475g, CAGL0H02519g, CAGL0H03025g, CAGL0H03091g, CAGL0H03311g, CAGL0H03443g, CAGL0H03707g, CAGL0H03729g, CAGL0H04873g, FBP1, CAGL0H05973g, CAGL0H06787g, CAGL0H06919g, CAGL0H07139g, CAGL0H07161g, CAGL0H07337g, CAGL0H07557g, CAGL0H07667g, CAGL0H07821g, CAGL0H08107g, CAGL0H08195g, CAGL0H08261g,
CAGL0H08602g, CAGL0H08690g, CAGL0H09240g, CAGL0H09460g, CAGL0H09702g, CAGL0H10010g, CAGL0H10076g, CAGL0H10428g, CAGL0I00286g, CAGL0I00484g, CAGL0I00770g, CAGL0I01496g, CAGL0I01892g, CAGL0I02112g, CAGL0I02574g, CAGL0I02838g, CAGL0I03014g, CAGL0I03212g, CAGL0I03498g, CAGL0I04048g, CAGL0I05610g, CAGL0I05934g, CAGL0I07029g, CAGL0I07249g, CAGL0I07293g,
CAGL0I07315g, CAGL0I08151g, CAGL0I08503g, CAGL0I08591g, CAGL0I08987g, CAGL0I09108g, CAGL0I09152g, CAGL0I09482g, CAGL0I09592g, CAGL0I09702g, CAGL0I09724g, CAGL0I09966g, CAGL0I10010g, CAGL0I10054g, CAGL0I10670g, CAGL0I10791g, CAGL0I10813g, CAGL0I10901g, CAGL0J00363g, CAGL0J00715g, CAGL0J01463g, CAGL0J01870g, ICL1, CAGL0J03872g, CAGL0J03916g,
CAGL0J03960g, CAGL0J04026g, CAGL0J04136g, CAGL0J04224g, CAGL0J04532g, CAGL0J04862g, CAGL0J04884g, CAGL0J05456g, CAGL0J05654g, CAGL0J05830g, CAGL0J05962g, CAGL0J06402g, CAGL0J06556g, CAGL0J07084g, CAGL0J07810g, CAGL0J08316g, CAGL0J08888g, CAGL0J09878g, CAGL0J10296g, CAGL0J10494g, CAGL0J10758g, CAGL0J10978g, CAGL0J11176g, CAGL0J11506g, CAGL0J11682g,
CAGL0J11814g, CAGL0J11836g, STE6, CAGL0K00913g, CAGL0K00935g, CAGL0K01771g, CAGL0K02167g, CAGL0K02629g, CAGL0K02761g, KSS1, CAGL0K04301g, CAGL0K04631g, CAGL0K04675g, CAGL0K04983g, CAGL0K05247g, CAGL0K05665g, CAGL0K05687g, ADA2, CAGL0K07007g, CAGL0K07183g, CAGL0K07205g, CAGL0K08272g, CAGL0K08338g, CAGL0K09284g, CAGL0K09350g,
CAGL0K09372g, CAGL0K09680g, CAGL0K10604g, CAGL0K10714g, CAGL0K10824g, CAGL0K11319g, CAGL0K11902g, CAGL0K11946g, BCR1, CAGL0L01199g, CAGL0L01397g, CAGL0L02101g, CAGL0L02167g, CAGL0L02321g, CAGL0L02761g, CAGL0L02827g, CAGL0L02981g, CAGL0L03157g, CAGL0L03377g, CAGL0L03696g, CAGL0L04180g, CAGL0L04598g, CAGL0L05038g, CAGL0L05720g, CAGL0L05786g,
CAGL0L05940g, CAGL0L06072g, CAGL0L06776g, THI3, CAGL0L06864g, CAGL0L07480g, CAGL0L07766g, CAGL0L08294g, CAGL0L08404g, CAGL0L09108g, CAGL0L09361g, SUT2, CAGL0L09493g, CAGL0L09889g, CAGL0L10252g, CAGL0L10868g, TPO4, CAGL0L11154g, CAGL0L11902g, CAGL0L12012g, CAGL0L12188g, CAGL0L12210g, CAGL0L12562g, CAGL0L12892g, CAGL0M00374g,
CAGL0M01078g, CAGL0M01166g, CAGL0M02079g, CAGL0M02167g, CAGL0M02629g, CAGL0M02937g, TRL1, CAGL0M03179g, CAGL0M03707g, CAGL0M03971g, CAGL0M04081g, CAGL0M04499g, CAGL0M05753g, CAGL0M06347g, CAGL0M06567g, CAGL0M06809g, CAGL0M06897g, SOL2, EFG1, CAGL0M07832g, CAGL0M08206g, CAGL0M09020g, CAGL0M09669g, CAGL0M09757g, CAGL0M09911g,
CAGL0M10395g, CAGL0M11352g, CAGL0M11396g, CAGL0M11902g, CAGL0M12551g, CAGL0M12683g, CAGL0M12793g, CAGL0M12815g, CAGL0M14047g, CDC21, CHS3, CPR6, CRZ1, DUG3, DUR1,2, EPA1, EPA12, EPA15, FES1, FMNAT, FPS2, GDH2, GIT1, GRE2(A), GRE2(B),
HFD1, HIS1, HIS3, HSP10, HSP78, HXT1, HXT3, LYS9, MEC3, MET15, MTQ2, MUK1, MUP1, MYO3, OAZ1, OYE2, PAN1, PET117, PEX19, PEX21B, PHM8, PRO1, PWP4, PWP7, RER1,
RFM1, RGR1, RIB4, RTA1, SDT1, SLT2, SSA3, SUE1, THI7, UPC2A, VPS27, YAP3, YEY2, YPS10, YPS11, YPS2, YPS4, YPS8

Microarray WT vs TF mutant (indirect evidence; PMID 21408004). Strain CBS138. Condition: Control. Genes positively regulated (46):
ARG1, ARG8, AWP1, CAGL0A03740g, CAGL0B02860g, CAGL0C01243g, CAGL0C01595g, CAGL0C03740g, CAGL0C04191g, CAGL0C05027g, CAGL0D02662g, CAGL0E01705g, CAGL0E04554g, CAGL0E05654g, CAGL0F08085g, CAGL0F08261g, CAGL0G01738g, CAGL0G02057g, CAGL0G02849g, CAGL0G03531g, CAGL0G03861g, CAGL0G06732g, CAGL0G09064g, CAGL0H02519g, CAGL0H04873g,
FBP1, CAGL0H06787g, CAGL0H10076g, CAGL0I00286g, CAGL0I05610g, CAGL0J04884g, CAGL0J05830g, CAGL0J06402g, CAGL0J07084g, CAGL0K04301g, CAGL0K07205g, CAGL0L02167g, CAGL0L04598g, CAGL0L07480g, TPO4, HIS1, HIS3, LYS9, MYO3, PEX21B, PRO1

Microarray analysis - wt vs TF overexpression (indirect evidence; PMID 23229483). Strain CBS138. Condition: Control. Genes positively regulated (34):
CAGL0B00616g, CAGL0B04433g, CAGL0B04455g, CAGL0D01496g, CAGL0E01265g, CAGL0E01705g, CAGL0E03850g, SDH4, CAGL0I09394g, SDH1, CAGL0J04004g, RME1, CAGL0K05775g, CAGL0L05676g, CAGL0L05786g, CAGL0M01870g, CAGL0M02035g, CAGL0M07271g, CAGL0M09713g, CAGL0M12210g, CAGL0M12232g, CAGL0M12881g, CAGL0M14091g, CDR1, FLR1,
FUR1, PHO84, PUP1, PWP4, RTA1, SUN4, TNR1, YBT1, YOR1
